Organism: Shigella flexneri

Sub-pathway: sn-glycerol 3-phosphate from glycerol
Step 1 of 1: Glycerol kinase, gene glpK (SF4004), UniProt Q7UB84, EC 2.7.1.30
  glycerol + ATP = sn-glycerol 3-phosphate + ADP + H(+) [RHEA:21644]
  Regulation: Activity of this regulatory enzyme is affected by several metabolites. Allosterically and non-competitively inhibited by fructose 1,6-bisphosphate (FBP) and unphosphorylated phosphocarrier protein EIIA-Glc (III-Glc), an integral component of the bacterial phosphotransferase (PTS) system.
  Function: Key enzyme in the regulation of glycerol uptake and metabolism. Catalyzes the phosphorylation of glycerol to yield sn-glycerol 3-phosphate.
  Evidence for the pathway: by sequence model

Sub-pathway: glycerone phosphate from sn-glycerol 3-phosphate (anaerobic route)
Step 1 of 1: Anaerobic glycerol-3-phosphate dehydrogenase subunit A, gene glpA (SF2323), UniProt P0A9C2, EC 1.1.5.3
  a quinone + sn-glycerol 3-phosphate = dihydroxyacetone phosphate + a quinol [RHEA:18977]
  Cofactors: FAD, FMN
  Location: Cell inner membrane; Peripheral membrane protein
Step 1 of 1: Anaerobic glycerol-3-phosphate dehydrogenase subunit B, gene glpB (SF2324), UniProt Q83ML0, EC 1.1.5.3
  a quinone + sn-glycerol 3-phosphate = dihydroxyacetone phosphate + a quinol [RHEA:18977]
  Cofactors: FMN
  Location: Cell inner membrane; Peripheral membrane protein
  Evidence for the pathway: by sequence model

Pathway: glycerol degradation via glycerol kinase pathway (polyol metabolism) in Shigella flexneri.
